EC 2.7.4.3: adenylate kinase (BRENDA) (part 3 of 7)

Tamura, T.; Shiraki, H.; Nakagawa, H. Purification and characterization of adenylate kinase isozymes from rat muscle and liver (1980), Biochim. Biophys. Acta, 612, 56-66.
Organisms: Rattus norvegicus
Protein: male Wistar
Substrates and products: ADP + ADP <=> ATP + AMP; ATP + AMP <=> ADP + ADP
Metals and ions: Mg2+
Inhibitors (-): not inhibitory: citrate; NADH (not)
Specific activity: 1600-1700 µmol/min/mg (liver enzyme, pH 7.4, 30°C); 1900 µmol/min/mg (muscle enzyme, pH 7.4, 30°C)
Source tissue: brain (muscle isozyme); heart (muscle isozyme); kidney (liver isozyme); liver; tissue distribution; muscle
Subunits: monomer (1 * 24000, muscle, SDS-PAGE); monomer (1 * 30000, liver, SDS-PAGE)
Molecular weight: 23000 Da (muscle, gel filtration); 24000 Da (1 * 24000, muscle, SDS-PAGE); 30000 Da (1 * 30000, liver, SDS-PAGE); 31000 Da (liver, gel filtration)
pH optimum: 6-9 (broad, muscle enzyme); 6-7.5 (liver enzyme)
pH range: 5.1-11 (about half-maximal activity at pH 5.1 and pH 11, muscle enzyme); 5.6-10.5 (about half-maximal activity at pH 5.6 and about 60% of maximal activity at pH 10.5)
Temperature optimum: 30 °C (assay at)
pI: 7 (muscle enzyme); 8.1 (liver enzyme)
Purification: muscle and liver enzyme

Criss, W.E.; Pradhan, T.K. Purification and characterization of adenylate kinase from rat liver (1978), Methods Enzymol., 51, 459-467.
Organisms: Rattus norvegicus
Substrates and products: ADP + ADP <=> ATP + AMP; ATP + AMP <=> ADP + ADP (no substrates are ATP/dGMP); ATP + AMP <=> ADP + ADP (no substrates are 3',5'-cAMP, dAMP, 2'-AMP, 3'-AMP); ATP + AMP <=> ADP + ADP (no substrates are ATP/IMP); ATP + AMP <=> ADP + ADP (no substrates are ATP/UMP); ATP + AMP <=> ADP + ADP (no substrates are ATP/TMP); ATP + AMP <=> ADP + ADP (no substrates are ATP/GMP); dATP + AMP -> dADP + ADP; dGTP + AMP -> dGDP + ADP
Metals and ions: Mg2+
Activators (+): 2-oxoglutarate (activation); alanine (activation); CDP (activation); cis-aconitate (activation); citrate (activation); dithiothreitol (not); fumarate (activation); GDP (activation); isocitrate (activation); L-histidine (activation); malate (activation); no activation by GTP, CTP, UTP, TTP, 2'-dGTP, 2'-dCTP, 2'-dATP, GMP, CMP, UMP, TMP, IMP, 2'-dAMP or 3',5'-cAMP; no activation by succinate or oxaloacetate; Prostaglandins (activation); TDP (activation); threonine (activation); UDP (activation)
Inhibitors (-): oleic acid
KM: 1.9 mM for AMP (37°C, pH 7.0); 7 mM for ATP (37°C, pH 7.0); 16.8 mM for ADP (37°C, pH 7.0)
Specific activity: 1000 µmol/min/mg
Localisation: mitochondrion
Source tissue: liver
Subunits: trimer (2 * 13000 + 1 * 11000, SDS-PAGE)
Molecular weight: 11000 Da (2 * 13000 + 1 * 11000, SDS-PAGE); 13000 Da (2 * 13000 + 1 * 11000, SDS-PAGE); 46000-49000 Da (analytical ultracentrifugation)
Temperature optimum: 37 °C (assay at)
Stability: repeated freeze-thawing inactivates
Storage: 4°C, 5 mM sodium phosphate, pH 7, 1 mM 2-mercaptoethanol, 1 month; frozen, up to 6 months

Tsuboi, K.K. AMP (dAMP) kinase from human erythrocytes (1978), Methods Enzymol., 51, 467-473.
Organisms: Homo sapiens
Substrates and products: ADP + ADP <=> ATP + AMP; ATP + AMP <=> ADP + ADP (no substrates are ATP/dGMP); ATP + AMP <=> ADP + ADP (no substrates are ATP/IMP); ATP + AMP <=> ADP + ADP (no substrates are dGTP/AMP); ATP + AMP <=> ADP + ADP (no substrates are ATP/UMP); ATP + AMP <=> ADP + ADP (no substrates are ATP/GMP); ATP + CMP -> ADP + ? (reaction at 1% the rate of AMP); ATP + dAMP -> ADP + dADP (reaction at 10% the rate of AMP); CTP + AMP -> ADP + CDP (reaction at about 3% the rate of ATP); dATP + AMP -> dADP + ADP (reaction at about 50% the rate of ATP)
Metals and ions: Mg2+
KM: 0.076-0.083 mM for AMP (25°C, pH 8.0); 0.09-0.092 mM for ADP3- (25°C, pH 8.0); 0.09-0.092 mM for ADP3- (ATP production); 0.11 mM for ADP (25°C, pH 8.0)
Specific activity: 3200 µmol/min/mg (25°C, pH 8.0)
Localisation: cytosol; stroma-associated
Source tissue: erythrocyte
Subunits: monomer (1 * 23000, SDS-PAGE)
Molecular weight: 21300 Da (sedimentation equilibrium); 23000 Da (1 * 23000, SDS-PAGE)
pI: 9
Stability: Triton X-100, EDTA, dithiothreitol and electrolyte protect enzyme in dilute solution and against denaturation by heat or extreme pH-values; unstable in dilute solution
Purification: 2 allelozymes: AK1*1 and AK1*2; and their multiple forms

Backmann, J.; Schafer, G.; Wyns, L.; Bonisch, H. Thermodynamics and kinetics of unfolding of the thermostable trimeric adenylate kinase from the archaeon Sulfolobus acidocaldarius (1998), J. Mol. Biol., 284, 817-833.
Organisms: Sulfolobus acidocaldarius
Reaction and mechanism: ATP + AMP = 2 ADP (thermodynamics and kinetics)
Specific activity: kinetics

Sheng, X.R.; Li, X.; Pan, X.M. An iso-random Bi Bi mechanism for adenylate kinase (1999), J. Biol. Chem., 274, 22238-22242.
Organisms: Oryctolagus cuniculus
Reaction and mechanism: ATP + AMP = 2 ADP (iso-random bi-bi mechanism)
Substrates and products: ATP + AMP <=> ADP + ADP; ATP + AMP -> 2 ADP
Inhibitors (-): ADP; AMP; P1,P5-diadenosine 5'-pentaphosphate (competitive for formation of ADP, noncompetitive for formation of ATP)
Ki: 0.000002 mM for P1,P5-diadenosine 5'-pentaphosphate; 0.91 mM for ADP (pH 8.1); 3.3 mM for AMP (pH 7.5)
KM: 0.028 mM for ADP (pH 8.1); 0.06 mM for ATP (pH 7.5); 0.06 mM for ATP (ATP in form of MgATP2-); 0.12 mM for AMP (pH 7.5)
Specific activity: 1600-1700 µmol/min/mg (muscle enzyme, pH 8.1)

Li, X.; Pan, X.M. Both native conformers of rabbit muscle adenylate kinase are active (2000), FEBS Lett., 480, 235-238.
Organisms: Oryctolagus cuniculus
Protein: muscle, two isoforms
Inhibitors (-): 8-anilino-1-naphthalenesulfonic acid (i.e. ANS, isoform N1 binds rapidly, isoform N2 converts to N1 and binds thereafter)
Source tissue: muscle

Sheng, X.; Pan, X.; Wang, C.; Zhang, Y.; Jing, G. Conformational and functional significance of residue proline 17 in chicken muscle adenylate kinase (2001), FEBS Lett., 508, 318-322.
Organisms: Gallus gallus
Variants: P17G (alters distribution of multiple conformations, lowered secondary structure content, poorer affinity to substrates, reduced catalytic efficiency); P17V (alters distribution of multiple conformations, lowered secondary structure content, poorer affinity to substrates, reduced catalytic efficiency)

Markaryan, A.; Zaborina, O.; Punj, V.; Chakrabarty, A.M. Adenylate kinase as a virulence factor of Pseudomonas aeruginosa (2001), J. Bacteriol., 183, 3345-3352.
Organisms: Pseudomonas aeruginosa
Application: medicine (secreted enzyme as virulence factor, involved in macrophage cell death by producing a pool of toxic mixtures of AMP, ADP, ATP)

Miura, K.; Inouye, S.; Sakai, K.; Takaoka, H.; Kishi, F.; Tabuchi, M.; Tanaka, T.; Matsumoto, H.; Shirai, M.; Nakazawa, T.; Nakazawa, A. Cloning and characterization of adenylate kinase from Chlamydia pneumoniae (2001), J. Biol. Chem., 276, 13490-13498.
Organisms: Chlamydia pneumoniae
Substrates and products: ATP + AMP -> ADP + ADP; ATP + dAMP -> ADP + dADP; CTP + AMP -> ADP + CDP; dATP + AMP -> dADP + ADP; GTP + AMP -> ADP + GDP; UTP + AMP -> ADP + UDP
Metals and ions: Zn2+ (1 mol per mol of enzyme, residual activity after loss)
Inhibitors (-): P1,P5-diadenosine 5'-pentaphosphate
Ki: 0.0023 mM for P1,P5-diadenosine 5'-pentaphosphate
KM: 0.024 mM for ATP; 0.33 mM for ADP; 0.33 mM for AMP
Variants: C149S (loss of zinc content and of enzymic activity); C152S (loss of zinc content and of enzymic activity)
Subunits: x * 24000, SDS-PAGE
Molecular weight: 24000 Da (x * 24000, SDS-PAGE)

Han, Y.; Li, X.; Pan, X. Native states of adenylate kinase are two active sub-ensembles (2002), FEBS Lett., 528, 161-165.
Organisms: Oryctolagus cuniculus
Substrates and products: ATP + AMP -> 2 ADP
KM: 0.046 mM for ADP (25°C, pH 8.1, isoform N2); 0.072 mM for ATP (25°C, pH 8.1, isoform N2); 0.072 mM for ATP (ATP in form of MgATP2-); 0.081 mM for AMP (25°C, pH 8.1, isoform N1); 0.13 mM for ATP (25°C, pH 8.1, isoform N1); 0.13 mM for ATP (ATP in form of MgATP2-); 0.547 mM for AMP (25°C, pH 8.1, isoform N2); 1.039 mM for AMP (25°C, pH 8.1, isoform N1)
Source tissue: muscle
Subunits: two isoforms which are two conformational sub-ensembles

Zhang, H.J.; Sheng, X.R.; Pan, X.M.; Zhou, J.M. Refolding of urea-denatured adenylate kinase (1998), Biochem. J., 333, 401-405.
Organisms: Oryctolagus cuniculus
Renaturation: refolding of urea-denatured adenylate kinase, kinetics, fluorescence of 8-anilino-1-naphthalensulfonate

Wild, K.; Grafmuller, R.; Wagner, E.; Schulz, G.E. Structure, catalysis and supramolecular assembly of adenylate kinase from maize (1997), Eur. J. Biochem., 250, 326-331.
Organisms: Zea mays
Localisation: chloroplast

Zhang, H.J.; Sheng, X.R.; Pan, X.M.; Zhou, J.M. Activation of adenylate kinase by denaturants is due to the increasing conformational flexibility at its active sites (1997), Biochem. Biophys. Res. Commun., 238, 382-386.
Organisms: Oryctolagus cuniculus
Activators (+): Urea (up to 1 M, 60% increase in activity)
Inhibitors (-): 8-anilino-1-naphthalenesulfonic acid (kinetics)

Okajima, T.; Kitaguchi, D.; Fujii, K.; Matsuoka, H.; Goto, S.; Uchiyama, S.; Kobayashi, Y.; Tanizawa, K. Novel trimeric adenylate kinase from an extremely thermoacidophilic archaeon, Sulfolobus solfataricus: molecular cloning, nucleotide sequencing, expression in Escherichia coli, and characterization of the recombinant enzyme (2002), Biosci. Biotechnol. Biochem., 66, 2112-2124.
Organisms: Saccharolobus solfataricus, Saccharolobus solfataricus P2
Protein: adkA (Q9UX83) [Saccharolobus solfataricus, Saccharolobus solfataricus P2]
Substrates and products: ATP + AMP -> ADP + ADP (other NMP substrates are very poor acceptors) [Saccharolobus solfataricus, Saccharolobus solfataricus P2]
Inhibitors (-): AMP (above 0.007 mM, strong) [Saccharolobus solfataricus]
Subunits: trimer (3 * 21000, SDS-Page and deduced from gene sequence) [Saccharolobus solfataricus]
Molecular weight: 21000 Da (3 * 21000, SDS-Page and deduced from gene sequence) [Saccharolobus solfataricus]; 63000 Da (gel filtration, sedimentation analysis) [Saccharolobus solfataricus]
Thermal stability: 90 °C (up to, very stable) [Saccharolobus solfataricus]

Kawai, M.; Uchimiya, H. Biochemical properties of rice adenylate kinase and subcellular location in plant cells (1995), Plant Mol. Biol., 27, 943-951.
Organisms: Oryza sativa
Protein: rice, two isoforms
Substrates and products: ATP + AMP <=> ADP + ADP (other NMP substrates are very poor acceptors)
Localisation: cytosol
pH range: 8-10 (about half-maximal activity at pH 7.5)

Bilderback, T.; Fulmer, T.; Mantulin, W.W.; Glaser, M. Substrate binding causes movement in the ATP binding domain of Escherichia coli adenylate kinase (1996), Biochemistry, 35, 6100-6106.
Organisms: Escherichia coli
Variants: F137W (mutation in domain that closes over the ATP binding site); F86W (mutation in AMP binding site); S41W (mutation in domain that closes over the AMP binding site); Y133W (mutation in domain that closes over the ATP binding site)

Dzeja, P.P.; Zeleznikar, R.J.; Goldberg, N.D. Adenylate kinase: kinetic behavior in intact cells indicates it is integral to multiple cellular processes (1998), Mol. Cell. Biochem., 184, 169-182.
Organisms: Escherichia coli, Rattus norvegicus
Reaction and mechanism: ATP + AMP = 2 ADP (mechanism) [Rattus norvegicus]
Source tissue: muscle [Rattus norvegicus]

Dzeja, P.P.; Vitkevicius, K.T.; Redfield, M.M.; Burnett, J.C.; Terzic, A. Adenylate kinase-catalyzed phosphotransfer in the myocardium: increased contribution in heart failure (1999), Circ. Res., 84, 1137-1143.
Organisms: Canis lupus familiaris, Oryctolagus cuniculus
Natural substrates and products: ADP + ADP -> ? (facilitates transfer of high-energy phosphorylss and signal communication between mitochondria and actomyosin in cardiac muscle) [Oryctolagus cuniculus, Canis lupus familiaris]
Source tissue: heart [Oryctolagus cuniculus, Canis lupus familiaris]
Application: medicine (enzyme has an increased contribution to cellular phosphotransfer in heart failure) [Oryctolagus cuniculus, Canis lupus familiaris]

Munier-Lehmann, H.; Burlacu-Miron, S.; Craescu, C.T.; Mantsch, H.H.; Schultz, C.P. A new subfamily of short bacterial adenylate kinases with the Mycobacterium tuberculosis enzyme as a model: a predictive and experimental study (1999), Proteins Struct. Funct. Genet., 36, 238-248.
Organisms: Mycobacterium tuberculosis
Substrates and products: ATP + AMP -> ADP + ADP
Inhibitors (-): 7-deazaadenosine 5'-monophosphate (i.e. tubercidine 5'-monophosphate); 8-bromo-AMP; P1,P5-diadenosine 5'-pentaphosphate
Ki: 0.25 mM for 7-deazaadenosine 5'-monophosphate; 0.55 mM for 8-bromo-AMP
Subunits: monomer (1 * 25000, SDS-PAGE and deduced from gene sequence); structural model of enzyme
Molecular weight: 21000 Da (electrospray ionization mass spectroscopy); 25000 Da (1 * 25000, SDS-PAGE and deduced from gene sequence)
Thermal stability: high thermal stability, Tm 64.8°C

Schlauderer, G.J.; Schulz, G.E. The structure of bovine mitochondrial adenylate kinase: comparison with isoenzymes in other compartments (1996), Protein Sci., 5, 434-441.
Organisms: Bos taurus
Protein: at least five isoforms
Localisation: mitochondrion (intermembrane space)
Source tissue: liver
Crystal structure: two crystal forms

Lee, Y.; Kim, J.W.; Lee, S.M.; Kim, H.J.; Lee, K.S.; Park, C.; Choe, I.S. Cloning and expression of human adenylate kinase 2 isoenzymes: differential expression of adenylate kinase 1 and 2 in human muscle tissues (1998), J. Biochem., 123, 47-54.
Organisms: Homo sapiens
Protein: AK2, fetus
Source tissue: heart (isoform AK2); liver (isoform AK2); muscle (isoform AK2, skeletal muscle)
Subunits: x * 25600, SDS-PAGE
Molecular weight: 25600 Da (x * 25600, SDS-PAGE)

Zhang, T.H.; Luo, J.; Zhou, J.M. Conformational changes at the active site of adenylate kinase detected using a fluorescent probe and monoclonal antibody binding (2002), Biochimie, 84, 335-339.
Organisms: Oryctolagus cuniculus
Reaction and mechanism: ATP + AMP = 2 ADP (mechanism)
Variants: modification of C25 with fluorescent probe IAEDANS, studies of conformatinal changes

Yan, H.; Tsai, M.D. Nucleoside monophosphate kinases: structure, mechanism, and substrate specificity (1999), Adv. Enzymol. Relat. Areas Mol. Biol., 73, 103-134.
Organisms: Bacillus subtilis, Bos taurus, Escherichia coli, Homo sapiens, Oryctolagus cuniculus
Reaction and mechanism: ATP + AMP = 2 ADP (overview: mechanism) [Bacillus subtilis, Escherichia coli, Homo sapiens, Bos taurus, Oryctolagus cuniculus]
Substrates and products: overview: substrate specificity [Bacillus subtilis, Escherichia coli, Homo sapiens, Bos taurus, Oryctolagus cuniculus]

Schlattner, U.; Wagner, E.; Greppin, H.; Bonzon, M. Chloroplast adenylate kinase from tobacco. Purification and partial characterization (1996), Phytochemistry, 42, 589-594.
Organisms: Nicotiana tabacum
Substrates and products: 2 ADP -> ATP + AMP; ATP + AMP -> 2 ADP
KM: 0.088 mM for 2 ADP (ADP in form of MgADP-); 0.95 mM for ATP; 1.17 mM for AMP
Localisation: soluble
Subunits: monomer (1 * 28000, SDS-PAGE)
Molecular weight: 28000 Da (1 * 28000, SDS-PAGE); 30000 Da (gel filtration)
pI: 4.45 (isoelectric focusing)

Lin, Y.; Nageswara Rao, B.D. Structural Characterization of Adenine Nucleotides Bound to Escherichia coli Adenylate Kinase. 2. 31P and 13C Relaxation Measurements in the Presence of Cobalt(II) and Manganese(II) (2000), Biochemistry, 39, 3647-3655.
Organisms: Escherichia coli
Crystal structure: characterization of both ATP and AMP conformations, conformations of ATP, AMP, and the ATP analogue adenylyl imidodiphosphate

Lin, Y.; Nageswara Rao, B.D. Structural Characterization of Adenine Nucleotides Bound to Escherichia coli Adenylate Kinase. 1. Adenosine Conformations by Proton Two-Dimensional Transferred Nuclear Overhauser Effect Spectroscopy (2000), Biochemistry, 39, 3636-3646.
Organisms: Escherichia coli
Crystal structure: characterization of both ATP and AMP conformations, conformations of ATP, AMP, and the ATP analogue adenylyl imidodiphosphate

Vonrhein, C.; Bonisch, H.; Schafer, G.; Schulz, G.E. The structure of a trimeric archaeal adenylate kinase (1998), J. Mol. Biol., 282, 167-179.
Organisms: Sulfolobus acidocaldarius
Protein: adkA (P35028)
Subunits: trimer (crystal structure)

Willemoes, M.; Kilstrup, M. Nucleoside triphosphate synthesis catalysed by adenylate kinase is ADP dependent (2005), Arch. Biochem. Biophys., 444, 195-199.
Organisms: Escherichia coli
Substrates and products: ATP + AMP + CDP <=> ADP + AMP + CTP; ATP + CDP <=> ADP + CTP (product: nucleoside triphosphate synthesis by beta-phosphoryl transfer from ADP to any bound nucleoside diphosphate); GTP + AMP + CDP -> GDP + AMP + CTP
Inhibitors (-): P1,P5-di(adenosine-5')pentaphosphate (1 ยตM)

Vieille, C.; Krishnamurthy, H.; Hyun, H.H.; Savchenko, A.; Yan, H.; Zeikus, J.G. Thermotoga neapolitana adenylate kinase is highly active at 30°C (2003), Biochem. J., 372, 577-585.
Organisms: Thermotoga neapolitana, Thermotoga neapolitana 5068
Protein: adk (Q8GGL2) [Thermotoga neapolitana, Thermotoga neapolitana 5068]
Substrates and products: ATP + AMP -> ADP + ADP [Thermotoga neapolitana, Thermotoga neapolitana 5068]
Metals and ions: Zn2+ (1 mol/mol recombinant enzyme) [Thermotoga neapolitana]
Inhibitors (-): not inhibitory: EDTA 10mM [Thermotoga neapolitana]
KM: 0.0409 mM for AMP (30°C, pH 7.4) [Thermotoga neapolitana]; 0.0494 mM for ATP (30°C, pH 7.4) [Thermotoga neapolitana]
Specific activity: Vmax 1130 30°C [Thermotoga neapolitana]; 1050 µmol/min/mg (38°C) [Thermotoga neapolitana]; 8400 µmol/min/mg (80°C) [Thermotoga neapolitana]
Subunits: monomer (1 * 25000, SDS-PAGE) [Thermotoga neapolitana]
Molecular weight: 25000 Da (1 * 25000, SDS-PAGE) [Thermotoga neapolitana]; 29000 Da (gel filtration) [Thermotoga neapolitana]
pH optimum: 7.4-8 [Thermotoga neapolitana]
pH range: 7 (more than 70% active) [Thermotoga neapolitana]; 8.5 (more than 70% active) [Thermotoga neapolitana]
Temperature optimum: 80 °C [Thermotoga neapolitana]
pH stability: 5 (not at all stable at values below) [Thermotoga neapolitana]; 7.4-9.3 (80% activity) [Thermotoga neapolitana]
Thermal stability: 93.5 °C (melting point EDTA-treated) [Thermotoga neapolitana]; 99.7 °C (melting point holoenzyme) [Thermotoga neapolitana]
Stability: more stable at high concentrations or in the presence of bovine serum albumin [Thermotoga neapolitana]
Cloning: expression in Escherichia coli [Thermotoga neapolitana]

Gavel, O.Y.; Bursakov, S.A.; Pina, D.G.; Zhadan, G.G.; Moura, J.J.; Moura, I.; Shnyrov, V.L. Structural stability of adenylate kinase from the sulfate-reducing bacteria Desulfovibrio gigas (2004), Biophys. Chem., 110, 83-92.
Organisms: Megalodesulfovibrio gigas
Metals and ions: Co2+; Zn2+
Molecular weight: 24700 Da (gel filtration)
pH stability: 9-11 (reduced ability to become renatured upon cooling below and above these pH)
Thermal stability: -12 °C (maximum stability); 45 °C (pH 10, thermal denaturation)
Renaturation: renatured upon cooling, maximum reversibility between pH 9.0 and 11.0

Villa, H.; Perez-Pertejo, Y.; Garcia-Estrada, C.; Reguera, R.M.; Requena, J.M.; Tekwani, B.L.; Balana-Fouce, R.; Ordonez, D. Molecular and functional characterization of adenylate kinase 2 gene from Leishmania donovani (2003), Eur. J. Biochem., 270, 4339-4347.
Organisms: Leishmania donovani, Leishmania donovani 1S2D
Protein: LdCL_340006400 (Q9Y0E7) (1S2D strain) [Leishmania donovani, Leishmania donovani 1S2D]
Substrates and products: ATP + AMP -> ADP + ADP [Leishmania donovani, Leishmania donovani 1S2D]
Inhibitors (-): P1,P5-(bis adenosine)-5'-pentaphosphate (inhibited activity of the recombinant enzyme, also inhibited the growth of L. donovani promastigotes in vitro) [Leishmania donovani]
KM: 0.074 mM for AMP (pH 8) [Leishmania donovani]; 0.104 mM for ATP (pH 8) [Leishmania donovani]
Specific activity: Vmax 0.00018 pH 8 [Leishmania donovani]
Source tissue: promastigote [Leishmania donovani]
Molecular weight: 26000 Da (calculated from nucleotide sequence) [Leishmania donovani]
Thermal stability: 4 °C (t1/2: 29 h) [Leishmania donovani]; 13 °C (t1/2: 24 h) [Leishmania donovani]; 26.5 °C (t1/2: 12h) [Leishmania donovani]
Cloning: expression in Escherichia coli [Leishmania donovani]
Renaturation: refolding of urea-denatured adenylate kinase by equilibrium dialysis against 50 mM Tris/HCl pH 8.0, containing either MgSO4, KCl or 10 mM dithiothreitol [Leishmania donovani]

Ginger, M.L.; Ngazoa, E.S.; Pereira, C.A.; Pullen, T.J.; Kabiri, M.; Becker, K.; Gull, K.; Steverding, D. Intracellular positioning of isoforms explains an unusually large adenylate kinase gene family in the parasite Trypanosoma brucei (2005), J. Biol. Chem., 280, 11781-11789.
Organisms: Trypanosoma brucei
Substrates and products: ATP + AMP -> ADP + ADP (adenylate kinase isoform G); ATP + CMP -> ADP + CDP (adenylate kinase isoform G); ATP + UMP -> ADP + UDP (adenylate kinase isoform G); CTP + AMP -> CDP + ADP (adenylate kinase isoform G); GTP + AMP -> GDP + ADP (adenylate kinase isoform G); ITP + AMP -> IDP + ADP (adenylate kinase isoform G); ATP + IMP 0.1% activity, ATP + GMP 0.3% activity; UTP + AMP -> UDP + ADP (adenylate kinase isoform G)
Inhibitors (-): P1,P5-di(adenosine-5')pentaphosphate
KM: 0.00017 mM for CMP; 0.00018 mM for ATP; 0.0032 mM for AMP
Specific activity: Vmax 77 AMP/ATP; Vmax 78 CMP/CTP
Localisation: glycosome (adenylate kinase isoform D)
Molecular weight: 24000 Da (gel filtration)
Cloning: expression in Escherichia coli

Ulschmid, J.K.; Rahlfs, S.; Schirmer, R.H.; Becker, K. Adenylate kinase and GTP:AMP phosphotransferase of the malarial parasite Plasmodium falciparum. Central players in cellular energy metabolism (2004), Mol. Biochem. Parasitol., 136, 211-220.
Organisms: Plasmodium falciparum
Protein: AK1 (Q7Z0H0) (strains HB3 and Dd2)
Substrates and products: ATP + AMP -> ADP + ADP; CTP + AMP -> CDP + ADP; GTP + AMP -> GDP + ADP; ITP + AMP -> IDP + ADP; monophosphates: IMP, GMP, CMP, UMP: activity below 1%; UTP + AMP -> UDP + ADP
Inhibitors (-): not inhibitory: atractyloside, chloroquine, primaquine, artemisinine, mefloquine; P1,P5-di(adenosine-5')pentaphosphate
Ki: 0.0001 mM for P1,P5-di(adenosine-5')pentaphosphate (pH 7.4); 0.00038 mM for P1,P5-di(adenosine-5')pentaphosphate (pH 6)
KM: 0.05 mM for AMP (pH 6.0 and pH 7.4); 0.12 mM for ATP (pH 7.4); 0.13 mM for ATP (pH 6.0)
Specific activity: Vmax 75 1 mM at pH 6.0 and 25°C; 100 µmol/min/mg (wild type AK)
Molecular weight: 27600 Da (calculated without His-tag)
Cloning: expression in Escherichia coli strain M15

Janssen, E.; Kuiper, J.; Hodgson, D.; Zingman, L.V.; Alekseev, A.E.; Terzic, A.; Wieringa, B. Two structurally distinct and spatially compartmentalized adenylate kinases are expressed from the AK1 gene in mouse brain (2004), Mol. Cell. Biochem., 256/257, 59-72.
Organisms: Mus musculus
Substrates and products: ATP + AMP -> ADP + ADP
Inhibitors (-): P1,P5-di(adenosine-5')pentaphosphate
KM: 0.000063 mM for ATP (isoenzyme AK1, membrane protein fraction); 0.000141 mM for ATP (isoenzyme AK1b, cytosolic protein fraction); 0.00073 mM for ATP (isoenzyme AK1b, membrane protein fraction); 0.000998 mM for ATP (isoenzyme AK1, cytosolic protein fraction)
Localisation: cell membrane (isoenzyme AK1b); cytosol (isoenzyme AK1); nuclear membrane (isoenzyme AK1b)
Source tissue: neuron
Subunits: dimer (2 * 22000 isoenzyme AK1, SDS-PAGE); dimer (2 * 23000 isoenzyme AK1b, SDS-PAGE)
Molecular weight: 22000 Da (2 * 22000 isoenzyme AK1, SDS-PAGE); 23000 Da (2 * 23000 isoenzyme AK1b, SDS-PAGE)
Cloning: expression in Cos-1 cells
Application: isoenzyme AK1b mediated AMP-induced activation of recombinant ATP-sensitive potassium channels in presence of ATP

Ren, H.; Wang, L.; Bennett, M.; Liang, Y.; Zheng, X.; Lu, F.; Li, L.; Nan, J.; Luo, M.; Eriksson, S.; Zhang, C.; Su, X.D. The crystal structure of human adenylate kinase 6: An adenylate kinase localized to the cell nucleus (2005), Proc. Natl. Acad. Sci. USA, 102, 303-308.
Organisms: Homo sapiens
Substrates and products: ATP + AMP -> ADP + ADP; CTP + AMP -> CDP + ADP; dATP + AMP -> dADP + ADP; dCTP + AMP -> dCDP + ADP; dGTP + AMP -> dGDP + ADP; dTTP + AMP -> dTDP + ADP; GTP + AMP -> GDP + ADP; UTP + AMP -> UDP + ADP
KM: 0.044 mM for ATP; 0.192 mM for AMP
Specific activity: Vmax 0.955 AMP variable; Vmax 0.982 ATP variable
Localisation: nucleus

Valenti, D.; Vacca, R.A.; de Pinto, M.C.; De Gara, L.; Marra, E.; Passarella, S. In the early phase of programmed cell death in Tobacco Bright Yellow 2 cells the mitochondrial adenine nucleotide translocator, adenylate kinase and nucleoside diphosphate kinase are impaired in a reactive oxygen species-dependent manner (2007), Biochim. Biophys. Acta, 1767, 66-78.
Organisms: Nicotiana tabacum
Protein: study on mitochondria during programmed cell death
Inhibitors (-): after 2 h from heat-shock, when cell viability remains unaffected, the rate of ADP/ATP exchange due to adenine nucleotide translocator activity, and the activites of adenylate kinase and nucleoside diphosphate kinase are inhibited in a non-competitive like manner. Externally added ascorbate partially prevents inhibition
Localisation: mitochondrion (after 2 h from heat shock, rate of ADT/ATP exchange by adenine nucleotide translocator activity, adenylate kinase activity and nucleoside diphosphate kinase EC 2.7.4.6 are inhibitied in a non-competitive-like manner. Externally added ascorbate prevents the inhibition)
Source tissue: TBY-2 cell; TBY-2 cell (non-photosynthetic cell); Tobacco Bright Yellow 2 cell

Cao, W.; Haig-Ladewig, L.; Gerton, G.L.; Moss, S.B. Adenylate kinases 1 and 2 are part of the accessory structures in the mouse sperm flagellum (2006), Biol. Reprod., 75, 492-500.
Organisms: Mus musculus
Protein: Ak1 (Q9R0Y5), Ak2 (Q9WTP6) (Ak1 (Q9R0Y5): isoform AK1; Ak2 (Q9WTP6): isoform AK2)
Localisation: localizes to the mitochondrial sheath in sperm midpiece; localizes to the sodium dodecyl sulfate insoluble sperm tail fraction
Source tissue: brain; heart; liver; present in all tissues tested; muscle; oviduct; sperm flagellum (expression is upregulated during late spermiogenesis when the flagellum is being assembled); sperm flagellum (mRNA is present at low but relatively equivalent levels in pachytene spermatocytes, round spermatids, and condensing spermatids); testis
Subunits: x * 28000, SDS-PAGE; x * 22000, SDS-PAGE
Molecular weight: 22000 Da (x * 22000, SDS-PAGE); 28000 Da (x * 28000, SDS-PAGE)

Fabre, A.C.; Vantourout, P.; Champagne, E.; Terce, F.; Rolland, C.; Perret, B.; Collet, X.; Barbaras, R.; Martinez, L.O. Cell surface adenylate kinase activity regulates the F(1)-ATPase/P2Y (13)-mediated HDL endocytosis pathway on human hepatocytes (2006), Cell. Mol. Life Sci., 63, 2829-2837.
Organisms: Homo sapiens
Natural substrates and products: adenylate kinase participates in the regulation of ADP-dependent endocytosis of high-density lipoprotein by consuming the ADP generated by the ecto-F1-ATPase
Activators (+): ADP (induction of cellular ATP production via adenylate kinase resulting in regulation of ADP-dependent endocytosis of high-density lipoprotein)
Source tissue: hepatocyte (in primary culture)
Application: medicine (adenylate kinase participates in the regulation of ADP-dependent endocytosis of high-density lipoprotein by consuming the ADP generated by the ecto-F1-ATPase)

Ravera, S.; Musante, L.; Calzia, D.; Panfoli, I.; Bruschi, M.; Candiano, G.; Pepe, I.M.; Morelli, A. Expression of adenylate kinase 1 in bovine retinal cytosol (2007), Curr. Eye Res., 32, 249-257.
Organisms: Bos taurus
Protein: AK1 (P00570) (AK1 (P00570): soluble adenylate kinase isoform 1)
Substrates and products: ATP + AMP -> 2 ADP
Specific activity: 22.6 µmol/min/mg
Localisation: cytosol; cytosol (isoform adenylate kinase 1)
Source tissue: retina
Subunits: x * 21000-23000, SDS-PAGE
pI: 8.9; 8.9 (calculated)

Ravera, S.; Calzia, D.; Panfoli, I.; Pepe, I.M.; Morelli, A. Simultaneous detection of molecular weight and activity of adenylate kinases after electrophoretic separation (2007), Electrophoresis, 28, 291-300.
Organisms: Bos taurus, Mus musculus
Protein: AK1 (P00570) [Bos taurus]
Localisation: cytosol [Mus musculus, Bos taurus]; mitochondrion [Mus musculus, Bos taurus]; synaptosome [Bos taurus]
Source tissue: liver [Bos taurus]; muscle [Mus musculus]; retina [Bos taurus]
Subunits: method for simultaneous detection of adenylate kinase isoforms directly on gel or nitrocellulose after separation by denaturing electrophoresis and electroblotting. Method allows for quantitative dection of enzyme activity from amny sources in both its reaction courses [Mus musculus, Bos taurus]
Application: analysis (method for simultaneous detection of adenylate kinase isoforms directly on gel or nitrocellulose after separation by denaturing electrophoresis and electroblotting. Method allows for quantitative dection of enzyme activity from amny sources in both its reaction courses) [Mus musculus, Bos taurus]; analysis (detection of adenylate kinase isoforms directly on gel or nitrocellulose after separation by denaturing electrophoresis and electroblotting. Method allows to clarify the apparent molecular weights of most of those enzymes that follow the reaction of AMP plus MgATP and is alos quantitative. GTP:AMP phosphotransferase are not detectable) [Bos taurus]

Abrusci, P.; Chiarelli, L.R.; Galizzi, A.; Fermo, E.; Bianchi, P.; Zanella, A.; Valentini, G. Erythrocyte adenylate kinase deficiency: characterization of recombinant mutant forms and relationship with nonspherocytic hemolytic anemia (2007), Exp. Hematol., 35, 1182-1189.
Organisms: Homo sapiens
Protein: AK1 (P00568) (AK1 (P00568): adenylate kinase-deficient patients with chronic hemolytic anemia; AK1 (P00568): isoform 1; patients deficient in red cell adenylate kinase, suffering from chronic hemolytic anemia)
Substrates and products: AMP + ATP -> ADP; ATP + AMP -> 2 ADP
KM: 0.06 mM for ATP (mutant G40R, 37°C, pH 8.0); 0.06 mM for ATP (mutant G40R, 37°C); 0.07 mM for AMP (mutant G40R, 37°C, pH 8.0); 0.07 mM for AMP (mutant G40R, 37°C); 0.08 mM for AMP (mutant G64R, 37°C, pH 8.0); 0.08 mM for AMP (mutant G64R, 37°C); 0.13 mM for ATP (wild-type, 37°C); 0.13 mM for ATP (wild-type, 37°C, pH 8.0); 0.38 mM for AMP (wild-type, 37°C); 0.38 mM for AMP (wild-type, 37°C, pH 8.0); 0.38 mM for ATP (mutant G64R, 37°C, pH 8.0); 0.38 mM for ATP (mutant G64R, 37°C); 0.4 mM for ATP (mutant D140del, 37°C, pH 8.0); 0.4 mM for ATP (mutant D140del, 37°C); 0.5 mM for ATP (mutant Y164C, 37°C, pH 8.0); 0.5 mM for ATP (mutant Y164C, 37°C); 1.01 mM for AMP (mutant Y164C, 37°C, pH 8.0); 1.01 mM for AMP (mutant Y164C, 37°C); 1.03 mM for ATP (mutant R11128W, 37°C, pH 8.0); 1.03 mM for ATP (mutant R128W, 37°C); 1.6 mM for AMP (mutant R11128W, 37°C, pH 8.0); 1.6 mM for AMP (mutant R128W, 37°C); 1.7 mM for AMP (mutant D140del, 37°C, pH 8.0); 1.7 mM for AMP (mutant D140del, 37°C)
kcat: 0.1 s-1 for ATP (mutant R11128W, 37°C, pH 8.0); 0.11 s-1 for ATP (mutant G40R, 37°C, pH 8.0); 0.11 s-1 for ATP (mutant G40R, 37°C); 0.16 s-1 for AMP (mutant G40R, 37°C, pH 8.0); 0.16 s-1 for AMP (mutant G40R, 37°C); 0.17 s-1 for ATP (mutant D140del, 37°C, pH 8.0); 0.17 s-1 for ATP (mutant D140del, 37°C); 0.21 s-1 for AMP (mutant D140del, 37°C, pH 8.0); 0.21 s-1 for AMP (mutant D140del, 37°C); 0.57 s-1 for AMP (mutant Y164C, 37°C, pH 8.0); 0.63 s-1 for AMP (mutant G64R, 37°C, pH 8.0); 0.63 s-1 for AMP (mutant G64R, 37°C); 0.65 s-1 for ATP (mutant G64R, 37°C, pH 8.0); 0.65 s-1 for ATP (mutant G64R, 37°C); 48.32 s-1 for ATP (mutant R128W, 37°C); 55.3 s-1 for AMP (mutant R11128W, 37°C, pH 8.0); 55.3 s-1 for AMP (mutant R128W, 37°C); 220.3 s-1 for ATP (mutant Y164C, 37°C); 234.4 s-1 for AMP (mutant Y164C, 37°C); 842 s-1 for AMP (wild-type, 37°C, pH 8.0); 842.3 s-1 for AMP (wild-type, 37°C); 879 s-1 for ATP (wild-type, 37°C, pH 8.0); 879.5 s-1 for ATP (wild-type, 37°C)
Specific activity: 2000 µmol/min/mg (wild-type, 37°C)
Variants: D140del (mutation identified in patient deficient in red cell adenylate kinase, suffering from chronic hemolytic anemia. 30% residual adenylate kinase activity); G40R (mutation identified in patient deficient in red cell adenylate kinase, suffering from chronic hemolytic anemia. 25% residual adenylate kinase activity); R128W (mutation identified in patient deficient in red cell adenylate kinase, suffering from chronic hemolytic anemia. 44% residual adenylate kinase activity); Y164C (mutation identified in patient deficient in red cell adenylate kinase, suffering from chronic hemolytic anemia. 0% residual adenylate kinase activity)
Subunits: x * 22000, SDS-PAGE, x * 21635, calculated
Molecular weight: 21635 Da (x * 22000, SDS-PAGE, x * 21635, calculated); 22000 Da (x * 22000, SDS-PAGE, x * 21635, calculated)
Thermal stability: 53 °C (12 min, wild-type 50% residual activity, mutants G40R, G64R, R128W, D140del loss of more than 90% of initial activity. At 53°C, wild-type is strongly protected by presence of MgATP, mutants are unprotected with a little protection for mutant G40R); 53 °C (half-life 12 min, wild-type. In presence of MgATP, wild-type protein is stringly protected. Mutants G40R, G64R, R128W and D140del are not protected and completely lose activity within 12 min)
Application: medicine (characterization of enzyme mutations from patients deficient in red cell adenylate kinase, suffering from chronic hemolytic anemia)